A KEGG ortholog group

Pathways:
HIF-1 signaling pathway (map04066)
Ubiquitin mediated proteolysis (map04120)
Longevity regulating pathway - worm (map04212)
Pathways in cancer (map05200)
Renal cell carcinoma (map05211)

Diseases:
Renal cell carcinoma (H00021)
Congenital polycythemia (H00236)
von Hippel-Lindau syndrome (H00559)
Malignant paraganglioma (H01510)

Functional classification:
KEGG Orthology (KO) > Brite Hierarchies > Protein families: genetic information processing > Ubiquitin system
Ubiquitin system > Ubiquitin ligases (E3) > Multi subunit type E3 > Cul2 complex > Target recognizing subunit

This ortholog is von Hippel-Lindau disease tumor supressor.
KEGG ortholog K03871
Symbol: VHL

Genes in model organisms:
Homo sapiens (human): VHL
Mus musculus (house mouse): Vhl
Drosophila melanogaster (fruit fly): Vhl
Caenorhabditis elegans (nematode): vhl-1
Rattus norvegicus (rat): Vhl
Danio rerio (zebrafish): vhl, vhll

References:
Mahrour N et al. Characterization of Cullin-box sequences that direct recruitment of Cul2-Rbx1 and Cul5-Rbx2 modules to Elongin BC-based ubiquitin ligases. J Biol Chem 283:8005-13 (2008) doi:10.1074/jbc.M706987200
Kamura T et al. VHL-box and SOCS-box domains determine binding specificity for Cul2-Rbx1 and Cul5-Rbx2 modules of ubiquitin ligases. Genes Dev 18:3055-65 (2004) doi:10.1101/gad.1252404
Adryan B et al. Tracheal development and the von Hippel-Lindau tumor suppressor homolog in Drosophila. Oncogene 19:2803-11 (2000) doi:10.1038/sj.onc.1203611
